Formaldehyde assimilation via RuMP pathway in Staphylococcus aureus (strain MSSA476)

Class: One-carbon metabolism

Sub-pathway: D-fructose 6-phosphate from D-ribulose 5-phosphate and formaldehyde
Step 1 of 2: 3-hexulose-6-phosphate synthase, gene SAS0528, UniProt Q6GBR7, EC 4.1.2.43
  D-ribulose 5-phosphate + formaldehyde = D-arabino-hex-3-ulose 6-phosphate [RHEA:25201]
  Function: Catalyzes the condensation of ribulose 5-phosphate with formaldehyde to form 3-hexulose 6-phosphate.
